Curated chemical-gene interactions, Comparative Toxicogenomics Database (part 3 of 41)
Organism: Mus musculus

- [Tetrachlorodibenzodioxin co-treated with bisphenol A co-treated with 2,4,5,2',4',5'-hexachlorobiphenyl co-treated with Diethylhexyl Phthalate] promotes the reaction [the compound results in increased expression of ABCA1 mRNA] (PMID 23756648)
- [the compound co-treated with Dietary Sucrose] results in decreased expression of ABCA17 mRNA (PMID 28433925)
- [the compound co-treated with Dietary Sucrose] results in decreased expression of ABCA2 mRNA (PMID 28433925)
- [the compound co-treated with Dietary Sucrose] results in decreased expression of ABCA8B mRNA (PMID 28433925)
- FGF15 gene mutant form inhibits the reaction [the compound results in decreased expression of ABCB11 mRNA] (PMID 28673684)
- Oligosaccharides promotes the reaction [the compound results in increased expression of ABCB11 mRNA] (PMID 28549616)
- Oligosaccharides promotes the reaction [the compound results in increased expression of ABCB11 protein] (PMID 28549616)
- 3,4,3',4'-tetrachlorobiphenyl inhibits the reaction [the compound results in increased expression of ABCB1A mRNA] (PMID 19467301)
- [the compound co-treated with Dietary Sucrose] results in increased expression of ABCB1A mRNA (PMID 28433925)
- [the compound co-treated with Dietary Sucrose] results in increased expression of ABCB9 mRNA (PMID 28433925)
- [the compound co-treated with 2-chloro-N-(4-chlorobiphenyl-2-yl)nicotinamide co-treated with Captan co-treated with Chlorpyrifos co-treated with thiacloprid co-treated with Thiophanate co-treated with Ziram] results in increased expression of ABCC2 mRNA (PMID 32745781)
- [the compound co-treated with sodium arsenite] results in increased expression of ABCC2 mRNA (PMID 26890134)
- [the compound co-treated with 2-chloro-N-(4-chlorobiphenyl-2-yl)nicotinamide co-treated with Captan co-treated with Chlorpyrifos co-treated with thiacloprid co-treated with Thiophanate co-treated with Ziram] results in increased expression of ABCC3 mRNA (PMID 32745781)
- [the compound co-treated with sodium arsenite] results in increased expression of ABCC3 mRNA (PMID 26890134)
- [the compound co-treated with sodium arsenite] results in increased expression of ABCC4 mRNA (PMID 26890134)
- [the compound co-treated with Streptozocin] results in increased expression of ABCC4 mRNA (PMID 29382564)
- [perfluorooctane sulfonic acid co-treated with the compound co-treated with Dietary Carbohydrates] results in increased expression of ABCD3 protein (PMID 32991729)
- 3,4,3',4'-tetrachlorobiphenyl inhibits the reaction [the compound results in increased expression of ABCD4 mRNA] (PMID 19467301)
- [2,3,5-trichloro-6-phenyl-(1,4)benzoquinone co-treated with the compound] results in decreased expression of ABCG1 mRNA (PMID 32434321)
- [2,3,5-trichloro-6-phenyl-(1,4)benzoquinone co-treated with the compound] results in decreased expression of ABCG1 protein (PMID 32434321)
- evodiamine inhibits the reaction [the compound results in decreased expression of ABCG1 mRNA] (PMID 34902249)
- evodiamine inhibits the reaction [the compound results in decreased expression of ABCG1 protein] (PMID 34902249)
- [Oligosaccharides co-treated with the compound] results in increased expression of ABCG1 mRNA (PMID 28549616)
- [Cholesterol deficiency co-treated with the compound] results in decreased expression of ABCG5 mRNA (PMID 18356535)
- [the compound co-treated with Lovastatin] affects the expression of ABCG5 mRNA (PMID 29852127)
- Quercetin inhibits the reaction [the compound results in decreased expression of ABCG5 protein] (PMID 22447684)
- Quercetin inhibits the reaction [the compound results in increased expression of ABCG5 mRNA] (PMID 22447684)
- [Cholesterol deficiency co-treated with the compound] results in decreased expression of ABCG8 mRNA (PMID 18356535)
- evodiamine inhibits the reaction [the compound results in increased expression of ABCG8 protein] (PMID 34902249)
- [Tetrachlorodibenzodioxin co-treated with bisphenol A co-treated with 2,4,5,2',4',5'-hexachlorobiphenyl co-treated with Diethylhexyl Phthalate] promotes the reaction [the compound results in increased expression of ABCG8 mRNA] (PMID 23756648)
- 3,4,3',4'-tetrachlorobiphenyl inhibits the reaction [the compound results in increased expression of ABHD13 mRNA] (PMID 19467301)
- [the compound co-treated with Choline deficiency] results in increased expression of ABHD2 mRNA (PMID 29246445)
- PANX1 gene mutant form inhibits the reaction [[the compound co-treated with Choline deficiency] results in increased expression of ABHD2 mRNA] (PMID 29246445)
- [Streptozocin co-treated with the compound] results in increased expression of ABHD2 mRNA (PMID 29127188)
- 3,4,3',4'-tetrachlorobiphenyl inhibits the reaction [the compound results in increased expression of ABHD6 mRNA] (PMID 19467301)
- 3,4,3',4'-tetrachlorobiphenyl inhibits the reaction [the compound results in increased expression of ACAA1A mRNA] (PMID 19467301)
- [the compound co-treated with Dietary Sucrose] results in increased expression of ACAA1A mRNA (PMID 28433925)
- [perfluorooctane sulfonic acid co-treated with the compound co-treated with Dietary Carbohydrates] results in increased expression of ACAA1A protein (PMID 32991729)
- torularhodin inhibits the reaction [the compound results in decreased expression of ACAA1A protein] (PMID 36234935)
- [the compound co-treated with Dietary Sucrose] results in increased expression of ACAA1B mRNA (PMID 28433925)
- [Dietary Sucrose co-treated with the compound] results in increased expression of ACAA1B mRNA (PMID 39084266)
- [perfluorooctane sulfonic acid co-treated with the compound co-treated with Dietary Carbohydrates] results in increased expression of ACAA1B protein (PMID 32991729)
- torularhodin inhibits the reaction [the compound results in decreased expression of ACAA1B protein] (PMID 36234935)
- [neohesperidin co-treated with the compound] results in increased expression of ACAA2 mRNA (PMID 32759940)
- 1-Deoxynojirimycin inhibits the reaction [the compound results in increased expression of ACACA mRNA] (PMID 25445511)
- 3-(4-(4-(3-methyl-1-phenyl-1H-pyrazol-5-yl)piperazin-1-yl)pyrrolidin-2-ylcarbonyl)thiazolidine affects the reaction [[the compound co-treated with Sodium Glutamate] affects the expression of ACACA mRNA] (PMID 26670228)
- [Acrylamide co-treated with the compound] results in decreased phosphorylation of ACACA protein (PMID 30409764)
- [AGT protein affects the susceptibility to the compound] which affects the expression of ACACA mRNA (PMID 26704350)
- ATG5 protein affects the reaction [Escin inhibits the reaction [the compound results in increased expression of ACACA mRNA]] (PMID 36905866)
- [azoxystrobin co-treated with the compound] affects the phosphorylation of ACACA protein (PMID 24726979)
- [butylbenzyl phthalate co-treated with the compound] results in increased expression of ACACA mRNA (PMID 32905190)
- [Cholesterol, Dietary co-treated with the compound] results in decreased phosphorylation of ACACA protein (PMID 32923658)
- Curcumin inhibits the reaction [the compound results in decreased phosphorylation of ACACA protein] (PMID 19297423)
- deoxypodophyllotoxin inhibits the reaction [the compound results in decreased phosphorylation of ACACA protein] (PMID 30148990)
- [the compound co-treated with 5-aminoisoquinolinone] results in decreased expression of ACACA mRNA (PMID 27984176)
- [the compound co-treated with Dichlorodiphenyl Dichloroethylene] results in decreased expression of ACACA mRNA (PMID 25541407)
- [the compound co-treated with Dietary Sucrose] results in decreased expression of ACACA mRNA (PMID 28433925, 30722647)
- [the compound co-treated with Dietary Sucrose] results in increased expression of ACACA mRNA (PMID 31273855)
- [the compound co-treated with Dietary Sugars] results in increased expression of ACACA mRNA (PMID 28611668)
- [the compound co-treated with Diethylhexyl Phthalate] results in increased expression of ACACA mRNA (PMID 38199361)
- [the compound co-treated with ganoderic acid A] affects the expression of ACACA mRNA (PMID 29852127)
- [the compound co-treated with Lovastatin] affects the expression of ACACA mRNA (PMID 29852127)
- [the compound co-treated with N-(oxo-5,6-dihydrophenanthridin-2-yl)-N,N-dimethylacetamide hydrochloride] results in decreased expression of ACACA mRNA (PMID 27984176)
- [the compound co-treated with olaparib] results in decreased expression of ACACA mRNA (PMID 27984176)
- [the compound co-treated with Sodium Glutamate] affects the expression of ACACA mRNA (PMID 26670228)
- [the compound co-treated with Streptozocin] results in increased expression of ACACA mRNA (PMID 33812996)
- the compound promotes the reaction [Tetrachlorodibenzodioxin results in decreased expression of ACACA mRNA] (PMID 27713108)
- [Dietary Sucrose co-treated with the compound co-treated with bisphenol A co-treated with Diethylhexyl Phthalate co-treated with Tetrachlorodibenzodioxin co-treated with 2,4,5,2',4',5'-hexachlorobiphenyl] results in decreased expression of ACACA mRNA (PMID 30722647)
- Escin inhibits the reaction [the compound results in increased expression of ACACA mRNA] (PMID 36905866)
- gastrodin inhibits the reaction [the compound results in increased expression of ACACA mRNA] (PMID 26634892)
- lactucin affects the reaction [the compound affects the expression of ACACA protein] (PMID 32023857)
- Liraglutide inhibits the reaction [the compound results in increased expression of ACACA mRNA] (PMID 35565866)
- [Methionine deficiency co-treated with Choline deficiency co-treated with the compound] results in increased expression of ACACA mRNA (PMID 31678261)
- [naringin co-treated with the compound] results in decreased expression of ACACA mRNA (PMID 22198281)
- neohesperidin inhibits the reaction [the compound results in increased expression of ACACA mRNA] (PMID 32759940)
- NFE2L2 protein affects the reaction [the compound results in increased expression of ACACA mRNA] (PMID 27311796)
- NFE2L2 protein affects the reaction [Escin inhibits the reaction [the compound results in increased expression of ACACA mRNA]] (PMID 36905866)
- N-(oxo-5,6-dihydrophenanthridin-2-yl)-N,N-dimethylacetamide hydrochloride inhibits the reaction [[the compound co-treated with Dietary Sucrose] results in increased expression of ACACA mRNA] (PMID 31273855)
- nuciferine inhibits the reaction [the compound results in increased expression of ACACA mRNA] (PMID 35565866, 35755273)
- NUS1 protein inhibits the reaction [[the compound co-treated with Streptozocin] results in increased expression of ACACA mRNA] (PMID 33812996)
- PPARGC1B protein promotes the reaction [the compound results in increased expression of ACACA mRNA] (PMID 17932310)
- puerarin inhibits the reaction [[the compound co-treated with Dietary Sucrose] results in increased expression of ACACA mRNA] (PMID 31273855)
- [Resveratrol co-treated with the compound] results in decreased expression of ACACA mRNA (PMID 24985011)
- Rosiglitazone promotes the reaction [[the compound co-treated with Dietary Sugars] results in increased expression of ACACA mRNA] (PMID 28611668)
- salvianolic acid A affects the reaction [[Streptozocin co-treated with [APOE protein affects the susceptibility to the compound]] affects the expression of ACACA mRNA] (PMID 39047806)
- Smoke promotes the reaction [[Methionine deficiency co-treated with Choline deficiency co-treated with the compound] results in increased expression of ACACA mRNA] (PMID 31678261)
- [Streptozocin co-treated with [APOE protein affects the susceptibility to the compound]] affects the expression of ACACA mRNA (PMID 39047806)
- Tetrachlorodibenzodioxin promotes the reaction [the compound results in decreased expression of ACACA mRNA] (PMID 27713108)
- [the compound co-treated with 5-aminoisoquinolinone] results in decreased expression of ACACB mRNA (PMID 27984176)
- [the compound co-treated with Dietary Sucrose] results in increased expression of ACACB mRNA (PMID 31273855)
- [the compound co-treated with N-(oxo-5,6-dihydrophenanthridin-2-yl)-N,N-dimethylacetamide hydrochloride] results in decreased expression of ACACB mRNA (PMID 27984176)
- [the compound co-treated with olaparib] results in decreased expression of ACACB mRNA (PMID 27984176)
- [imidacloprid co-treated with the compound] results in increased expression of ACACB mRNA (PMID 33487623)
- [Methionine deficiency co-treated with Choline deficiency co-treated with the compound] results in decreased expression of ACACB mRNA (PMID 31678261)
- N-(oxo-5,6-dihydrophenanthridin-2-yl)-N,N-dimethylacetamide hydrochloride inhibits the reaction [[the compound co-treated with Dietary Sucrose] results in increased expression of ACACB mRNA] (PMID 31273855)
- puerarin inhibits the reaction [[the compound co-treated with Dietary Sucrose] results in increased expression of ACACB mRNA] (PMID 31273855)
- Smoke inhibits the reaction [[Methionine deficiency co-treated with Choline deficiency co-treated with the compound] results in decreased expression of ACACB mRNA] (PMID 31678261)
- 3,4,3',4'-tetrachlorobiphenyl inhibits the reaction [the compound results in increased expression of ACAD11 mRNA] (PMID 19467301)
- [the compound co-treated with Dietary Sucrose] results in increased expression of ACAD11 mRNA (PMID 28433925)
- 3,4,3',4'-tetrachlorobiphenyl inhibits the reaction [the compound results in increased expression of ACADL mRNA] (PMID 19467301)
- alisol B inhibits the reaction [[the compound co-treated with Carbon Tetrachloride] results in increased expression of ACADL mRNA] (PMID 35745142)
- [the compound co-treated with Carbon Tetrachloride] results in increased expression of ACADL mRNA (PMID 35745142)
- nuciferine inhibits the reaction [the compound results in decreased expression of ACADL mRNA] (PMID 35755273)
- 3,4,3',4'-tetrachlorobiphenyl inhibits the reaction [the compound results in increased expression of ACADM mRNA] (PMID 19467301)
- [bisphenol A co-treated with Tetrachlorodibenzodioxin co-treated with 2,4,5,2',4',5'-hexachlorobiphenyl co-treated with Diethylhexyl Phthalate] affects the reaction [[the compound co-treated with Sucrose] affects the expression of ACADM mRNA] (PMID 25909471)
- [the compound co-treated with Dietary Sucrose] results in increased expression of ACADM mRNA (PMID 28433925)
- [the compound co-treated with Sucrose] affects the expression of ACADM mRNA (PMID 25909471)
- [ESRRA gene mutant form results in decreased susceptibility to the compound] which results in increased expression of ACADM mRNA (PMID 21218783)
- [INT 131 co-treated with the compound co-treated with Dietary Sugars] results in increased expression of ACADM mRNA (PMID 28611668)
- [Resveratrol co-treated with the compound] results in increased expression of ACADM mRNA (PMID 26423427)
- Rimonabant inhibits the reaction [the compound results in increased expression of ACADM mRNA] (PMID 19030233)
- [the compound co-treated with Dietary Sucrose] results in increased expression of ACAT1 protein (PMID 39910959)
- [the compound co-treated with perfluoro-n-nonanoic acid] results in decreased expression of ACAT2 mRNA (PMID 33483757)
- [the compound co-treated with perfluorooctane sulfonic acid] results in decreased expression of ACAT2 mRNA (PMID 33483757)
- [the compound co-treated with Dietary Sucrose] results in increased expression of ACBD4 mRNA (PMID 28433925)
- Rimonabant inhibits the reaction [the compound results in increased expression of ACBD5 mRNA] (PMID 19030233)
- Quercetin affects the reaction [the compound affects the activity of ACE protein] (PMID 27260466)
- Quercetin affects the reaction [the compound affects the expression of ACE mRNA] (PMID 27260466)
- Resveratrol affects the reaction [the compound affects the activity of ACE protein] (PMID 27260466)
- Resveratrol affects the reaction [the compound affects the expression of ACE mRNA] (PMID 27260466)
- Thioctic Acid affects the reaction [the compound affects the activity of ACE protein] (PMID 27260466)
- Thioctic Acid affects the reaction [the compound affects the expression of ACE mRNA] (PMID 27260466)
- Chlorpyrifos inhibits the reaction [the compound results in increased activity of ACHE protein] (PMID 29935250)
- the compound promotes the reaction [Chlorpyrifos results in decreased activity of ACHE protein] (PMID 35225412)
- [Ethanol co-treated with the compound] results in increased activity of ACHE protein (PMID 35863473)
- acanthoic acid inhibits the reaction [the compound results in increased expression of ACLY mRNA] (PMID 31421115)
- [the compound co-treated with Dietary Sucrose] results in decreased expression of ACLY mRNA (PMID 28433925)
- [the compound co-treated with ganoderic acid A] affects the expression of ACLY mRNA (PMID 29852127)
- [the compound co-treated with Choline deficiency] results in increased expression of ACNAT2 mRNA (PMID 29246445)
- PANX1 gene mutant form inhibits the reaction [[the compound co-treated with Choline deficiency] results in increased expression of ACNAT2 mRNA] (PMID 29246445)
- [the compound co-treated with Dietary Sucrose] results in increased expression of ACOT1 protein (PMID 39910959)
- [the compound co-treated with perfluoro-n-nonanoic acid] results in increased expression of ACOT1 mRNA (PMID 33483757)
- [the compound co-treated with perfluorooctane sulfonic acid] results in increased expression of ACOT1 mRNA (PMID 33483757)
- [Streptozocin co-treated with the compound] results in increased expression of ACOT1 mRNA (PMID 29127188)
- [the compound co-treated with Dietary Sucrose] results in increased expression of ACOT11 mRNA (PMID 28433925)
- [the compound co-treated with Dietary Sucrose] results in increased expression of ACOT13 mRNA (PMID 28433925)
- [the compound co-treated with perfluoro-n-nonanoic acid] results in increased expression of ACOT2 mRNA (PMID 33483757)
- [the compound co-treated with perfluorooctane sulfonic acid] results in increased expression of ACOT2 mRNA (PMID 32979393)
- [the compound co-treated with perfluorooctane sulfonic acid] results in increased expression of ACOT2 protein (PMID 32979393)
- [perfluorooctane sulfonic acid co-treated with the compound co-treated with Dietary Carbohydrates] results in increased expression of ACOT2 mRNA (PMID 32991729)
- [perfluorooctane sulfonic acid co-treated with the compound co-treated with Dietary Carbohydrates] results in increased expression of ACOT2 protein (PMID 32991729)
- [Streptozocin co-treated with the compound] results in increased expression of ACOT2 mRNA (PMID 29127188)
- 3,4,3',4'-tetrachlorobiphenyl inhibits the reaction [the compound results in increased expression of ACOT3 mRNA] (PMID 19467301)
- [the compound co-treated with Dietary Sucrose] results in increased expression of ACOT3 mRNA (PMID 28433925)
- [Quercetin co-treated with the compound] affects the expression of ACOT3 mRNA (PMID 23359794)
- [the compound co-treated with Dietary Sucrose] results in increased expression of ACOT4 mRNA (PMID 28433925)
- [the compound co-treated with Dietary Sucrose] results in increased expression of ACOT5 mRNA (PMID 28433925)
- [the compound co-treated with Dietary Sucrose] results in increased expression of ACOT8 mRNA (PMID 28433925)
- [Streptozocin co-treated with the compound] results in increased expression of ACOT9 mRNA (PMID 29127188)
- alisol B inhibits the reaction [[the compound co-treated with Carbon Tetrachloride] results in increased expression of ACOX1 mRNA] (PMID 35745142)
- ATG5 protein affects the reaction [Escin inhibits the reaction [the compound results in decreased expression of ACOX1 mRNA]] (PMID 36905866)
- [bisphenol A co-treated with Tetrachlorodibenzodioxin co-treated with 2,4,5,2',4',5'-hexachlorobiphenyl co-treated with Diethylhexyl Phthalate] affects the reaction [[the compound co-treated with Sucrose] affects the expression of ACOX1 mRNA] (PMID 25909471)
- [the compound co-treated with 5-aminoisoquinolinone] results in decreased expression of ACOX1 mRNA (PMID 27984176)
- [the compound co-treated with Carbon Tetrachloride] results in increased expression of ACOX1 mRNA (PMID 35745142)
- [the compound co-treated with Dichlorodiphenyl Dichloroethylene] results in increased expression of ACOX1 mRNA (PMID 25541407)
- [the compound co-treated with Diethylhexyl Phthalate] results in increased expression of ACOX1 mRNA (PMID 38199361)
- [the compound co-treated with ganoderic acid A] affects the expression of ACOX1 mRNA (PMID 29852127)
- [the compound co-treated with Lovastatin] affects the expression of ACOX1 mRNA (PMID 29852127)
- [the compound co-treated with N-(oxo-5,6-dihydrophenanthridin-2-yl)-N,N-dimethylacetamide hydrochloride] results in decreased expression of ACOX1 mRNA (PMID 27984176)
- [the compound co-treated with olaparib] results in decreased expression of ACOX1 mRNA (PMID 27984176)
- [the compound co-treated with perfluorooctane sulfonic acid] results in increased expression of ACOX1 mRNA (PMID 32979393)
- [the compound co-treated with perfluorooctane sulfonic acid] results in increased expression of ACOX1 protein (PMID 32979393)
- [the compound co-treated with Sucrose] affects the expression of ACOX1 mRNA (PMID 25909471)
- the compound promotes the reaction [perfluorooctanoic acid results in increased expression of ACOX1 mRNA] (PMID 30711707)
- Escin inhibits the reaction [the compound results in decreased expression of ACOX1 mRNA] (PMID 36905866)
- flavangenol inhibits the reaction [the compound results in decreased expression of ACOX1 mRNA] (PMID 22227333)
- gastrodin inhibits the reaction [the compound results in decreased expression of ACOX1 mRNA] (PMID 26634892)
- naringin inhibits the reaction [the compound results in decreased expression of ACOX1 mRNA] (PMID 22198281)
- neohesperidin inhibits the reaction [the compound results in decreased expression of ACOX1 mRNA] (PMID 32759940)
- NFE2L2 protein affects the reaction [Escin inhibits the reaction [the compound results in decreased expression of ACOX1 mRNA]] (PMID 36905866)
- [nuciferine co-treated with the compound co-treated with Streptozocin] results in decreased expression of ACOX1 mRNA (PMID 30129056)
- [perfluorooctane sulfonic acid co-treated with the compound co-treated with Dietary Carbohydrates] results in increased expression of ACOX1 protein (PMID 32991729)
- [testosterone 17 beta-cypionate co-treated with the compound] results in increased expression of ACOX1 mRNA (PMID 29704577)
- [Vinyl Chloride co-treated with the compound co-treated with Dietary Carbohydrates] results in decreased expression of ACOX1 mRNA (PMID 37061008)
- the compound promotes the reaction [Cadmium results in decreased expression of ACRV1 mRNA] (PMID 36084736)
- 3,4,3',4'-tetrachlorobiphenyl inhibits the reaction [the compound results in increased expression of ACSL1 mRNA] (PMID 19467301)
- 5-chloro-1-(4-chlorobenzyl)-3-(phenylthio)indole-2-carboxylic acid promotes the reaction [the compound results in decreased expression of ACSL1 mRNA] (PMID 12554792)
- [the compound co-treated with perfluorooctane sulfonic acid] results in increased expression of ACSL1 mRNA (PMID 32979393)
- perfluorooctane sulfonic acid promotes the reaction [the compound results in increased expression of ACSL1 protein] (PMID 32979393)
- [the compound co-treated with Dietary Sucrose] results in decreased expression of ACSL4 mRNA (PMID 28433925)
- [the compound co-treated with Dietary Sucrose] results in decreased expression of ACSL5 mRNA (PMID 28433925)
- 3,4,3',4'-tetrachlorobiphenyl inhibits the reaction [the compound results in increased expression of ACSM3 mRNA] (PMID 19467301)
- [the compound co-treated with Dietary Sucrose] results in increased expression of ACSM3 mRNA (PMID 28433925)
- 3,4,3',4'-tetrachlorobiphenyl inhibits the reaction [the compound results in increased expression of ACSM5 mRNA] (PMID 19467301)
- [Streptozocin co-treated with the compound] results in increased expression of ACSS1 mRNA (PMID 29127188)
- [the compound co-treated with Dietary Sucrose] results in decreased expression of ACSS2 mRNA (PMID 28433925)
- [the compound co-treated with ganoderic acid A] affects the expression of ACSS2 mRNA (PMID 29852127)
- [the compound co-treated with Lovastatin] affects the expression of ACSS2 mRNA (PMID 29852127)
- FGF15 gene mutant form inhibits the reaction [the compound results in decreased expression of ACSS2 mRNA] (PMID 28673684)
- acanthoic acid inhibits the reaction [the compound results in increased expression of ACTA2 mRNA] (PMID 31421115)
- acanthoic acid inhibits the reaction [the compound results in increased expression of ACTA2 protein] (PMID 31421115)
- Acetylcysteine inhibits the reaction [[bisphenol A co-treated with the compound co-treated with Cholesterol co-treated with Cholic Acid] results in increased expression of ACTA2 protein] (PMID 35622622)
- alisol B inhibits the reaction [[the compound co-treated with Carbon Tetrachloride] results in increased expression of ACTA2 protein] (PMID 35745142)
- [APOE protein affects the susceptibility to the compound] which affects the expression of ACTA2 protein (PMID 32828944, 36395561)
- argatroban inhibits the reaction [the compound results in increased expression of ACTA2 protein] (PMID 22841818)
- [bisphenol A co-treated with the compound co-treated with Cholesterol co-treated with Cholic Acid] results in increased expression of ACTA2 protein (PMID 35622622)
- Coptidis rhizoma extract inhibits the reaction [the compound results in increased expression of ACTA2 protein] (PMID 38103844)
- [the compound co-treated with Carbon Tetrachloride] results in increased expression of ACTA2 protein (PMID 35745142)
- [the compound co-treated with Cholesterol, Dietary co-treated with Dietary Sucrose co-treated with Fructose co-treated with Ethanol] results in increased expression of ACTA2 mRNA (PMID 37271273)
- [the compound co-treated with Cholesterol, Dietary co-treated with Dietary Sucrose co-treated with Fructose co-treated with Ethanol] results in increased expression of ACTA2 protein (PMID 37271273)
- [the compound co-treated with Cholesterol, Dietary co-treated with Dietary Sucrose co-treated with Fructose] results in increased expression of ACTA2 mRNA (PMID 37271273)
- [the compound co-treated with Dietary Sucrose] results in increased expression of ACTA2 mRNA (PMID 31273855)
- [the compound co-treated with Streptozocin] results in increased expression of ACTA2 mRNA (PMID 29988851)
- Glucagon analog inhibits the reaction [[the compound co-treated with Streptozocin] results in increased expression of ACTA2 mRNA] (PMID 29988851)
- [Methionine deficiency co-treated with Choline deficiency co-treated with the compound] results in increased expression of ACTA2 mRNA (PMID 31678261)
- MRTFA protein affects the reaction [the compound results in increased expression of ACTA2 mRNA] (PMID 33779332)
- MRTFA protein affects the reaction [the compound results in increased expression of ACTA2 protein] (PMID 33779332)
- N-(oxo-5,6-dihydrophenanthridin-2-yl)-N,N-dimethylacetamide hydrochloride inhibits the reaction [[the compound co-treated with Dietary Sucrose] results in increased expression of ACTA2 mRNA] (PMID 31273855)
- nuciferine affects the reaction [[APOE protein affects the susceptibility to the compound] which affects the expression of ACTA2 protein] (PMID 36395561)
- puerarin inhibits the reaction [[the compound co-treated with Dietary Sucrose] results in increased expression of ACTA2 mRNA] (PMID 31273855)
- Raloxifene Hydrochloride affects the reaction [[APOE protein affects the susceptibility to the compound] which affects the expression of ACTA2 protein] (PMID 32828944)
- salvianolic acid A affects the reaction [[Streptozocin co-treated with [APOE protein affects the susceptibility to the compound]] affects the expression of ACTA2 mRNA] (PMID 39047806)
- Smoke affects the reaction [[Methionine deficiency co-treated with Choline deficiency co-treated with the compound] results in increased expression of ACTA2 mRNA] (PMID 31678261)
- [Streptozocin co-treated with [APOE protein affects the susceptibility to the compound]] affects the expression of ACTA2 mRNA (PMID 39047806)
- the compound promotes the reaction [arsenite results in increased expression of ACTG2 mRNA] (PMID 18296743)
- Rimonabant inhibits the reaction [the compound results in increased expression of ACTR2 mRNA] (PMID 19030233)
- fenugreek seed meal inhibits the reaction [the compound results in increased expression of ADAM17 mRNA] (PMID 32768577)
- fenugreek seed meal inhibits the reaction [the compound results in increased expression of ADAM17 protein] (PMID 32768577)
- Rimonabant inhibits the reaction [the compound results in increased expression of ADAMTS1 mRNA] (PMID 19030233)
- 3,4,3',4'-tetrachlorobiphenyl inhibits the reaction [the compound results in increased expression of ADAP2 mRNA] (PMID 19467301)
- 3,4,3',4'-tetrachlorobiphenyl inhibits the reaction [the compound results in increased expression of ADCY6 mRNA] (PMID 19467301)
- 1,1-dimethylbutyl-1-deoxy-Delta(9)-THC promotes the reaction [the compound results in increased expression of ADGRE1 mRNA] (PMID 19513120)
- argatroban inhibits the reaction [the compound results in increased expression of ADGRE1 mRNA] (PMID 22841818)
- [the compound co-treated with Dietary Sugars] results in increased expression of ADGRE1 mRNA (PMID 28611668)
- Diethylhexyl Phthalate promotes the reaction [the compound results in increased expression of ADGRE1 mRNA] (PMID 34303773)

Compound: Dietary Fats (MeSH D004041)
